Variant: CDK4 mutation
KEGG variant 1019v2, Homo sapiens
Type: 
Gene: CDK4  cyclin dependent kinase 4

Variations
  mutation R24C; ClinVar: 16928; dbSNP: rs11547328; COSM: 1677139
  mutation R24H; ClinVar: 16929; dbSNP: rs104894340; COSM: 1989836

Networks
  Cell cycle (cancer) (nt06230)
  Melanoma (nt06268)

Diseases
  Melanoma (H00038)

References
  Zuo L et al. Germline mutations in the p16INK4a binding domain of CDK4 in familial melanoma. Nat Genet 12:97-9 (1996) PMID:8528263
  Wolfel T et al. A p16INK4a-insensitive CDK4 mutant targeted by cytolytic T lymphocytes in a human melanoma. Science 269:1281-4 (1995) PMID:7652577
  Soufir N et al. Prevalence of p16 and CDK4 germline mutations in 48 melanoma-prone families in France. The French Familial Melanoma Study Group. Hum Mol Genet 7:209-16 (1998) PMID:9425228
  Tsao H et al. Novel mutations in the p16/CDKN2A binding region of the cyclin-dependent kinase-4 gene. Cancer Res 58:109-13 (1998) PMID:9426066
